2-deoxy-D-ribose 1-phosphate degradation in Halorubrum lacusprofundi (strain ATCC 49239 / DSM 5036 / JCM 8891 / ACAM 34)

Class: Carbohydrate degradation

Sub-pathway: D-glyceraldehyde 3-phosphate and acetaldehyde from 2-deoxy-alpha-D-ribose 1-phosphate
Step 2 of 2: Deoxyribose-phosphate aldolase, gene deoC (Hlac_2141), UniProt B9LR64, EC 4.1.2.4
  2-deoxy-D-ribose 5-phosphate = D-glyceraldehyde 3-phosphate + acetaldehyde [RHEA:12821]
  Location: Cytoplasm
  Function: Catalyzes a reversible aldol reaction between acetaldehyde and D-glyceraldehyde 3-phosphate to generate 2-deoxy-D-ribose 5-phosphate.
  Evidence for the pathway: by sequence model
